Primary central glial cells in neuroinflammation during migraine
Targeting glial-orchestrated neuroinflammation in migraine pathophysiology. Weiwei Lu, et al. J Headache Pain. 2026;27(1). PMC12924293, F2

The role of primary central glial cells in neuroinflammation during migraine. (A) During migraine attack, CSD or synaptic stress induces the opening of neuronal panxl channels, the formation of the inflammasome complex, the activation of caspase-1, and the subsequent release of IL-1β, FKN, and HMGB1, which initiate the parenchymal inflammatory pathway. Simultaneously, activated neurons release substantial amounts of Glu and ATP. (B) There is a significant compromise of the BBB, through which activated immune cells extravasate from the periphery into the CNS. Mast cells release serotonin and ATP for pronociception via 5-HT3 and P2×3 receptors. Both astrocytes and microglia are activated into A1 and M1 states. (C) Glu, ATP, IL-1β, HMGB1, and FKN released by neurons in the trigeminocervical complex activate microglia via CX3CR1; purinergic receptors (such as P2Y12R, P2Y14R, P2X4R, and P2X7R); and S1PR1, leading to the upregulation of TREM-1, PAR2, TLR2, and TLR4. The TREM1 receptor, when it binds with NLRP3, contributes to microglial activation. NLRP3 facilitates the activation of caspase-1 and the generation of mature IL-1β. The activation of TLR2 and PAR2 generates proinflammatory mediators such as TNF-α, IL-6, and ROS. IL-18 is a product of TLR4 activation, and it interacts with IL-18 R expressed in astrocytes, resulting in the activation of astrocytes. P2X4R activation in microglia triggers BDNF release, promoting neuronal hyperexcitability. miR-155-5p promotes neuroinflammation and central sensitization by inhibiting SIRT1, leading to microglial activation. (D) Neuron- or microglia-sourced molecules, including ATP, ROS, C3, C1q, TNFα, IL-1β, and IL-18, act on astrocytes and can induce reactive A1 astrocytes via the regulation of P2X7R, TRPA1, IL-18 R, and α7nAChR. The clearance of K+ and glutamate can be reduced owing to the dysfunction of Na+/K+ ATPase and EAAT2 in astrocytes, which increases reactivity to CSD. Illustrations were created via biorender (http://app.biorender.com)

Automatic matches of the figure's words to Homo sapiens gene names (unchecked): HMGB1, TRPA1, PANX1, BDNF, CX3CR1, C3, S1PR1, TREM1, TLR2, NLRP3
